Organism: Homo sapiens
Category: Metabolite Pathway / Drug Action

Summary
Aripiprazole lauroxil is a long-acting injectable atypical antipsychotic drug used in the treatment of schizophrenia in adult patients. It is a prodrug of aripiprazole, which acts as a partial agonist at the D2 and 5-HT1A receptors, and as an antagonist at the 5-HT2A receptors. Aripiprazole displays moderate affinity toward the receptor with a moderate affinity and Ki of 61 nM.

Proteins
Protein kinase C alpha type (PRKCA, P17252); Histamine H1 receptor (HRH1, P35367); Nitric oxide synthase, endothelial (NOS3, P29474); Voltage-dependent P/Q-type calcium channel subunit alpha-1A (CACNA1A, O00555); Voltage-dependent L-type calcium channel subunit beta-1 (CACNB1, Q02641); Voltage-dependent calcium channel subunit alpha-2/delta-2 (CACNA2D2, Q9NY47); Inositol 1,4,5-trisphosphate receptor type 1 (ITPR1, Q14643); Myosin light chain 3 (MYL3, P08590); Calmodulin-1 (CALM1, P0DP23); Myosin light chain kinase, smooth muscle (MYLK, Q15746); Phospholipase; Calmodulin

Genes in the diagram
GNAQ, PLCB1, PPP1CB

Compounds and other labels in the diagram
Activation; Aripiprazole; Calcium; Citrulline; diacylglycerol; FAD; Flavin Mononucleotide; Histamine; Hydrogen Ion; Inhibition; Inositol 1,4,5-trisphosphate; L-Arginine; Magnesium; Manganese; NADP; NADPH; Nitric oxide; Oxygen; Phosphatidylinositol 4,5-bisphosphate; Protein; Tetrahydrobiopterin; Water

References
PMID 22035879, PMID 7913608, PMID 2174351, PMID 11752352, PMID 2890562, PMID 6701456, PMID 1678430, PMID 4074605, PMID 6449094, PMID 29126136, PMID 6385987, PMID 7925473, PMID 12508121, PMID 3417683, PMID 3357795, PMID 2789520, PMID 11118617, PMID 10760467, PMID 9628581, PMID 10198165, PMID 8575746

Pathway: Aripiprazole lauroxil H1-Antihistamine Blood Vessel Constriction Action Pathway (SMP0175069, PW176756)